Pathway figure: Abrogation of PIK3CA or PIK3R1 reduces proliferation, migration, and invasion in glioblastoma multiforme cells
Paper: Abrogation of PIK3CA or PIK3R1 reduces proliferation, migration, and invasion in glioblastoma multiforme cells. Genevieve L. Weber, et al. Oncotarget. 2011 Nov;2(11):833-849. PMC3260001, Figure 1
Automatic matches of the figure's words to Homo sapiens gene names (unchecked): SRC, GRB2, CDC42, RHO, PTEN, CASP8, CPN2, PDK1, ROCK1, MTOR, MDM2

Caption: Upon activation at the plasma membrane, the catalytic subunit of class IA PI3Ks phosphorylates phosphatidylinositol 4,5-bisphosphate (PIP2), converting it to phosphatidylinositol 3,4,5-triphosphate (PIP3). This results in the activation of several downstream pathways, including the Akt and mTOR pathways, which leads to increased proliferation and survival. PTEN activity converts PIP3 to PIP2. Interestingly, the p85α regulatory subunit has been shown to bind PTEN directly and enhance its lipid phosphatase activity []. This subunit may also be involved in the activation of migration and invasion-promoting pathways, possibly through the activation of small GTPases such as Cdc42 and Rac [, ]. p85α may interact with caspase 8 (in a non-apoptotic function of this caspase) to increase cell motility and Rac activation []. p85α has also been shown to interact with FAK, and this interaction correlates with FAK activation [].
